Organism: Chlorobium phaeovibrioides (strain DSM 265 / 1930) (Prosthecochloris vibrioformis (strain DSM 265))

Sub-pathway: L-homocysteine from S-adenosyl-L-homocysteine
Step 1 of 1: Adenosylhomocysteinase, gene ahcY (Cvib_1122), UniProt A4SF77, EC 3.13.2.1
  S-adenosyl-L-homocysteine + H2O = L-homocysteine + adenosine [RHEA:21708]
  Cofactors: NAD(+)
  Location: Cytoplasm
  Evidence for the pathway: by sequence model

Pathway: L-homocysteine biosynthesis (amino-acid biosynthesis) in Chlorobium phaeovibrioides (strain DSM 265 / 1930) (Prosthecochloris vibrioformis (strain DSM 265)).
